Equation: cholate + ATP + CoA = choloyl-CoA + AMP + diphosphate
Left side:
- cholate: CHEBI:29747; formula C24H39O5, charge -1; SMILES C[C@H](CCC(=O)[O-])[C@H]1CC[C@H]2[C@@H]3[C@H](O)C[C@@H]4C[C@H](O)CC[C@]4(C)[C@H]3C[C@H](O)[C@]12C
- ATP [ATP(4−)]: CHEBI:30616; formula C10H12N5O13P3, charge -4; SMILES Nc1ncnc2c1ncn2[C@@H]1O[C@H](COP(=O)([O-])OP(=O)([O-])OP(=O)([O-])[O-])[C@@H](O)[C@H]1O
- CoA [coenzyme A(4−)]: CHEBI:57287; formula C21H32N7O16P3S, charge -4; SMILES CC(C)(COP(=O)([O-])OP(=O)([O-])OC[C@H]1O[C@@H](n2cnc3c(N)ncnc32)[C@H](O)[C@@H]1OP(=O)([O-])[O-])[C@@H](O)C(=O)NCCC(=O)NCCS
Right side:
- choloyl-CoA [choloyl-CoA(4−)]: CHEBI:57373; formula C45H70N7O20P3S, charge -4; SMILES C[C@H](CCC(=O)SCCNC(=O)CCNC(=O)[C@H](O)C(C)(C)COP(=O)([O-])OP(=O)([O-])OC[C@H]1O[C@@H](n2cnc3c(N)ncnc32)[C@H](O)[C@@H]1OP(=O)([O-])[O-])[C@H]1CC[C@H]2[C@@H]3[C@H](O)C[C@@H]4C[C@H](O)CC[C@]4(C)[C@H]3C[C@H](O)[C@]12C
- AMP [adenosine 5'-monophosphate(2−)]: CHEBI:456215; formula C10H12N5O7P, charge -2; SMILES Nc1ncnc2c1ncn2[C@@H]1O[C@H](COP(=O)([O-])[O-])[C@@H](O)[C@H]1O
- diphosphate [diphosphate(3−)]: CHEBI:33019; formula HO7P2, charge -3; SMILES O=P([O-])([O-])OP(=O)([O-])O
Reaction SMILES (left to right): [H][C@@]12C[C@H](O)CC[C@]1(C)[C@@]1([H])C[C@H](O)[C@@]3(C)[C@@]([H])(CC[C@]3([H])[C@H](C)CCC(=O)[O-])[C@]1([H])[C@H](O)C2.NC1=NC=NC2=C1N=CN2[C@@H]1O[C@H](COP(=O)([O-])OP(=O)([O-])OP(=O)([O-])[O-])[C@@H](O)[C@H]1O.CC(C)(COP(=O)([O-])OP(=O)([O-])OC[C@H]1O[C@@H](N2C=NC3=C2N=CN=C3N)[C@H](O)[C@@H]1OP(=O)([O-])[O-])[C@@H](O)C(=O)NCCC(=O)NCCS>>[H][C@@]12C[C@H](O)CC[C@]1(C)[C@@]1([H])C[C@H](O)[C@@]3(C)[C@@]([H])(CC[C@]3([H])[C@]([H])(C)CCC(=O)SCCNC(=O)CCNC(=O)[C@H](O)C(C)(C)COP(=O)([O-])OP(=O)([O-])OC[C@H]3O[C@@H](N4C=NC5=C4N=CN=C5N)[C@H](O)[C@@H]3OP(=O)([O-])[O-])[C@]1([H])[C@H](O)C2.NC1=NC=NC2=C1N=CN2[C@@H]1O[C@H](COP(=O)([O-])[O-])[C@@H](O)[C@H]1O.O=P([O-])([O-])OP(=O)([O-])O
Status: approved, chemically balanced.
Specific form of: a carboxylate + ATP + CoA = an acyl-CoA + AMP + diphosphate (RHEA:24336)

Enzymes curated in Swiss-Prot (6 proteins, 6 organisms):
- Clostridium scindens (strain JCM 10418 / VPI 12708): baiB (P19409; physiological direction left-to-right; experimental; PMID:1551828)
- Homo sapiens (Human): SLC27A5 (Q9Y2P5; physiological direction left-to-right; experimental; PMID:10479480, PMID:10749848, PMID:11980911)
- Mus musculus (Mouse): Slc27a5 (Q4LDG0; physiological direction left-to-right; experimental; PMID:16618417)
- Mycobacterium tuberculosis (strain ATCC 25618 / H37Rv): fadD17 (O53551; physiological direction left-to-right; experimental; PMID:24244004)
- Rhodococcus jostii (strain RHA1): casG (Q0S4D9; physiological direction left-to-right; experimental; PMID:23024343, PMID:24244004)
- Rattus norvegicus (Rat): Slc27a5 (Q9ES38; physiological direction left-to-right; by similarity)

Literature: PMID:12454267, PMID:11980911, PMID:24244004, PMID:32555455, PMID:1551828, PMID:7818501

Enzyme classification: EC 6.2.1.7, cholate--CoA ligase
Gene Ontology function: GO:0047747 cholate-CoA ligase activity
Cross-references: MetaCyc CHOLATE--COA-LIGASE-RXN; Reactome R-HSA-159425.2; KEGG R02794
Rhea entry RHEA:23532.
